Management of the Two-Week Wait Pathway for Skin Cancer Patients, before and during the Pandemic: Is Virtual Consultation an Option?
Management of the Two-Week Wait Pathway for Skin Cancer Patients, before and during the Pandemic: Is Virtual Consultation an Option?. Maria-Roxana Chiru, et al. J Pers Med. 2022 Aug;12(8):1258. PMC9410100, F1

Flowchart of the study. GP, general practitioner; AP, anatomopathology; SC, squamous cell; BC, basal cell.
